Regulog: RegR - Streptococcaceae
Species: Streptococcaceae
Database: RegPrecise 3
Biological process: Hyaluronate utilization
Effector: Hyaluronate oligosaccharide phosphate
Regulator family: LacI
Regulator type: Transcription factor
Regulation mode: repressor
Genomes: Streptococcus pyogenes M1 GAS (12 genes); Streptococcus pneumoniae TIGR4 (15 genes); Streptococcus agalactiae 2603V/R (12 genes); Streptococcus suis 05ZYH33 (14 genes); Streptococcus dysgalactiae subsp. equisimilis GGS_124 (6 genes); Streptococcus equi subsp. zooepidemicus MGCS10565 (10 genes)
Most common sites: TTGGTAAACAGGTTTACTTA, AAAGTAAACTAGTTTTGTCA, TGACAAAACTAGTTTACTTT, TAAGTAAACCGGTAAACTAA, TTAGTAAATCAATTTACTTT, TGAGTAAACCGGTAAACCGA

Regulated gene orthologs, most conserved first:
- hyl (Hyaluronate lyase precursor (EC 4.2.2.1)): 6 of 6 genomes (SPy1032, SP_0314, SAG1197, SSU05_1215, SDEG_0654, Sez_1299)
- hylD (PTS system, hyaluronate-oligosaccharide-specific IIA component (EC 2.7.1.69)): 6 of 6 genomes (SPy0634, SP_0321, SAG1902, SSU05_1221, SDEG_0648, Sez_1304)
- kduD (2-dehydro-3-deoxy-D-gluconate 5-dehydrogenase (EC 1.1.1.127)): 6 of 6 genomes (SPy0636, SP_0320, SAG1904, SSU05_1225, SDEG_0650, Sez_1303)
- kduI (5-keto-4-deoxyuronate isomerase (EC 5.3.1.17)): 6 of 6 genomes (SPy0637, SP_0319, SAG1905, SSU05_1224, SDEG_0651, Sez_1302)
- kdgK (2-dehydro-3-deoxygluconate kinase (EC 2.7.1.45)): 6 of 6 genomes (SPy0638, SP_0318, SAG1906, SSU05_1223, SDEG_0652, Sez_1301)
- kdgA (2-dehydro-3-deoxyphosphogluconate aldolase (EC 4.1.2.14)): 6 of 6 genomes (SPy0639, SP_0317, SAG1907, SSU05_1222, SDEG_0653, Sez_1300)
- ugl (Unsaturated glucuronyl hydrolase (EC 3.2.1.-)): 5 of 6 genomes (SPy0632, SP_0322, SAG1901, SSU05_1220, Sez_1305)
- hylE (PTS system, hyaluronate-oligosaccharide-specific IIB component (EC 2.7.1.69)): 5 of 6 genomes (SPy0631, SP_0323, SAG1900, SSU05_1219, Sez_1306)
- hylF (PTS system, hyaluronate-oligosaccharide-specific IIC component (EC 2.7.1.69)): 5 of 6 genomes (SPy0630, SP_0324, SAG1899, SSU05_1218, Sez_1307)
- hylG (PTS system, hyaluronate-oligosaccharide-specific IID component (EC 2.7.1.69)): 5 of 6 genomes (SPy0629, SP_0325, SAG1898, SSU05_1217, Sez_1308)
- ohl (Oligohyaluronate lyase (EC 4.2.2.-)): 3 of 6 genomes (SPy0628, SP_0327, SAG1897)
- regR (Transcriptional regulator of hyaluronate and KDG utilization, LacI family): 3 of 6 genomes (SPy0627, SP_0330, SAG1896)
- yajC (Preprotein translocase subunit YajC (TC 3.A.5.1.1)): 2 of 6 genomes (SP_0326, SSU05_1216)
